# CCDC120
Organism: Homo sapiens
Identifier: Q96HB5
Protein name: Coiled-coil domain-containing protein 120

Regulation collected from pathway and interaction resources:
- ATM (Serine-protein kinase ATM) acts on CCDC120 [SPIKE; PMID 17525332]
- Binding partners, no direction known: CCDC102B [HuRI, IntAct; PMID 25416956, 29892012]; CCDC85B [HPRD, SPIKE; PMID 16189514]; CEP170 [HINT, IntAct; PMID 28422092, 33961781]; CEP170P1 [IntAct, SPIKE; PMID 25416956, 29892012, 16189514, 17145710]; CYTH1 [HINT, HuRI, IntAct; PMID 33961781, 32296183]; CYTH2 [HINT, HPRD, IntAct, SPIKE; PMID 33961781, 16189514, 25416956, 29892012, 32296183, 17145710]; CYTH3 [HINT, HuRI, IntAct; PMID 33961781, 32296183]; CYTH4 [HINT, IntAct; PMID 33961781, 32296183]; DAZAP2 [HPRD, SPIKE; PMID 16189514, 17145710]; EFHC2 [HuRI, IntAct; PMID 25416956, 29892012]; KRT15 [HPRD, SPIKE; PMID 16189514, 17145710]; KRT31 [HuRI, IntAct; PMID 25416956, 29892012]; MDFI [HPRD, SPIKE; PMID 16189514, 17145710]; TRAF1 [HuRI, IntAct; PMID 25416956, 29892012]; USHBP1 [HPRD, SPIKE; PMID 16189514, 17145710]

Intercellular roles and location: intracellular